A KEGG ortholog group

This ortholog is DENN domain-containing protein 11.
KEGG ortholog K28415
Symbol: DENND11

Genes in model organisms:
- Homo sapiens (human): DENND11
- Rattus norvegicus (rat): Dennd11
